Caption: The biosynthetic pathway of pentalennolactone and the assumed production of 1 and 2.
Paper: Isolation and Identification of Pentalenolactone Analogs from Streptomyces sp. NRRL S-4. Huanhuan Li, et al. Molecules. 2021 Dec;26(23):7377. PMC8659275, SF1
Pathway figure: Isolation and Identification of Pentalenolactone Analogs from Streptomyces sp. NRRL S-4
